Type: synthetic organic

Targets:
CoV 3C-like (main) protease (inhibitor, inhibition; pIC50 7.6; sars-cov-2; PMID 34271072)
CoV 3C-like (main) protease (inhibitor, inhibition; pIC50 7.4; sars-cov-2; PMID 32321856)

Ligand: compound 11b [PMID: 32321856]